Complex: ITGA3-ITGB1-CD151 complex
Species: Homo sapiens
Database: CORUM
Description: The association between integrin alpha-3-beta1 and CD151 occurs dynamically within discrete subcellular compartments and acts to establish local GTPase signalling to promote tumour cell invasion. (PMID: 22986527)
Synonyms: alpha(3)-beta (1)-CD151 complex
Functions: cell-matrix adhesion; cell migration
Cell line: MDA MB 231 cell
Purification: fluorescent resonance energy transfer
Reference: PMID 22986527

Subunits (3):
- CD151 (CD151 molecule (Raph blood group)): CD151 antigen
- ITGB1 (integrin subunit beta 1): Integrin beta-1
- ITGA3 (integrin subunit alpha 3): Integrin alpha-3
